Reaction: 11,12-EET hydrolase
KEGG reaction R07109

## Equation
11,12-EET + H2O <=> 11,12-DHET

## Compounds
- H2O (C00001, H2O)
- 11,12-EET (C14770, C20H32O3)
- 11,12-DHET (C14774, C20H34O4)

## Substrate-product pairs
- 11,12-EET / 11,12-DHET (RC01757)

## Pathways
- Arachidonic acid metabolism (map00590)
- Metabolic pathways (map01100)

## Enzymes
- 4.2.1.65 3-cyanoalanine hydratase (EC 3.3.2.10)

## Orthologs
- soluble epoxide hydrolase / lipid-phosphate phosphatase (EPHX2, K08726): human EPHX2

## Cross-references
- RHEA: 44047
